Organism: Paraburkholderia phytofirmans (strain DSM 17436 / LMG 22146 / PsJN) (Burkholderia phytofirmans)

Member: Glycerol-3-phosphate dehydrogenase [NAD(P)+], gene gpsA (Bphyt_0538), UniProt B2SX19, EC 1.1.1.94
  dihydroxyacetone phosphate + NADH + H(+) => sn-glycerol 3-phosphate + NAD(+) [RHEA:11092]
  dihydroxyacetone phosphate + NADPH + H(+) => sn-glycerol 3-phosphate + NADP(+) [RHEA:11096]
  Location: Cytoplasm
  Evidence for the pathway: by sequence model

Pathway: glycerophospholipid metabolism (membrane lipid metabolism) in Paraburkholderia phytofirmans (strain DSM 17436 / LMG 22146 / PsJN) (Burkholderia phytofirmans).
